Pathway: AMP biosynthesis via de novo pathway
Organism: Salmonella choleraesuis (strain SC-B67)

Class: Purine metabolism

Sub-pathway: AMP from IMP
Step 1 of 2: Adenylosuccinate synthetase, gene purA (SCH_4242), UniProt Q57GL4, EC 6.3.4.4
  IMP + L-aspartate + GTP = N(6)-(1,2-dicarboxyethyl)-AMP + GDP + phosphate + 2 H(+) [RHEA:15753]
  Cofactors: Mg(2+)
  Location: Cytoplasm
  Evidence for the pathway: by sequence model
